Possible Homo sapiens genes, matched automatically to the figure's text: TRIM54, LDHAL6B, PTPRF, LDHD

Caption: Schematic representation of the connection between d-lactate production and peptidoglycan biosynthesis in the L. plantarum double ldhD lar mutant (PG6212). When both d-lactate production pathways (LdhD and Lar) are disrupted (|), production of the d-alanyl-d-lactate depsipeptide is blocked and peptidoglycan synthesis cannot occur (×). The ldhD lar mutant can be rescued in the presence of d-lactate or other d-2-hydroxy acids. Alternatively, d-alanine can replace d-lactate by heterologous expression of the d-alanyl-d-alanine ligase from L. lactis. Enzymatic reactions potentially involved in the incorporation of d-alanine in the peptidoglycan precursors of the ldhD lar suppressor mutants are depicted by dashed arrows. Regulation of the Lar activity by d- and l-lactate is indicated by curved arrows. The UDP-N-acetylmuramoyl-l-alanyl-γ-d-glutamyl-meso-diaminopimelate moiety of the peptidoglycan precursor is shown as a circle. LdhL, NAD-dependent l-lactate dehydrogenase; LdhD, NAD-dependent d-lactate dehydrogenase; Lar, lactate racemase; LpDdl, L. plantarum Ddl ligase; LcDdl, L. lactis Ddl ligase; MurF, UDP-N-acetylmuramoyl-tripeptide-d-alanyl-d-lactate ligase; PG, peptidoglycan; VanR, resistant to high concentrations of vancomycin; VanS, resistant to low concentrations of vancomycin.
Paper: Lactate Racemization as a Rescue Pathway for Supplying d-Lactate to the Cell Wall Biosynthesis Machinery in Lactobacillus plantarum. Philippe Goffin, et al. J Bacteriol. 2005 Oct;187(19):6750-6761. PMC1251571, F1
Pathway figure: Schematic representation of the connection between d-lactate production and peptidoglycan biosynthesis in the L
